Pathway: L-cysteine biosynthesis
Organism: Synechococcus elongatus (strain ATCC 33912 / PCC 7942 / FACHB-805) (Anacystis nidulans R2)

Class: Amino-acid biosynthesis

Sub-pathway: L-cysteine from L-serine
Step 1 of 2: Serine acetyltransferase, gene cysE (Synpcc7942_2420), UniProt Q56002, EC 2.3.1.30
  L-serine + acetyl-CoA = O-acetyl-L-serine + CoA [RHEA:24560]
  Location: Cytoplasm
Step 1 of 2: Serine acetyltransferase, plasmid, gene srpH (Synpcc7942_B2663), UniProt Q59967, EC 2.3.1.30
  L-serine + acetyl-CoA = O-acetyl-L-serine + CoA [RHEA:24560]
  Location: Cytoplasm
Step 2 of 2: Cysteine synthase, gene srpG (Synpcc7942_B2664), UniProt Q59966, EC 2.5.1.47
  O-acetyl-L-serine + hydrogen sulfide = L-cysteine + acetate [RHEA:14829]
  Cofactors: pyridoxal 5'-phosphate
  Evidence for the pathway: experimental (PMID:7603442)
